Reaction: H2O + Amylopectin <-> beta-D-Glucose + Amylopectin (SABIO-RK)

Athelia rolfsii: glucan 1,4-alpha-glucosidase (EC 3.2.1.3). Source: Purification and properties of the raw-starch-digesting glucoamylases from Corticium rolfsii (PMID 9802217).
  - H2O + Amylopectin => Amylopectin + beta-D-Glucose; rate law Michaelis-Menten; pH 4.5, 30 °C; Km(Amylopectin) 3e-07 M, Vmax 0.1033 g/(s g
  - H2O + Amylopectin => Amylopectin + beta-D-Glucose; rate law Michaelis-Menten; pH 4.5, 30 °C; Vmax 0.1067 g/(s g, Km(Amylopectin) 2e-07 M
  - Amylopectin + H2O => beta-D-Glucose + Amylopectin; rate law Michaelis-Menten; pH 4.5, 30 °C; Vmax 0.1217 g/(s g, Km(Amylopectin) 0.00017 M
  - Amylopectin + H2O => beta-D-Glucose + Amylopectin; rate law Michaelis-Menten; pH 4.5, 30 °C; Km(Amylopectin) 0.00016 M, Vmax 0.125 g/(s g
Athelia rolfsii: glucan 1,4-alpha-glucosidase (EC 3.2.1.3), Q12596. Source: Purification and properties of the raw-starch-digesting glucoamylases from Corticium rolfsii (PMID 9802217).
  - H2O + Amylopectin => beta-D-Glucose + Amylopectin; rate law Michaelis-Menten; pH 4.5, 30 °C; Km(Amylopectin) 2e-07 M, Vmax 0.105 g/(s g